EC 3.6.1.5: apyrase (BRENDA) (part 1 of 9)
Reaction: a nucleoside 5'-diphosphate + H2O = a nucleoside 5'-phosphate + phosphate
Class: Hydrolases > Acting on acid anhydrides > In phosphorus-containing anhydrides
Synonyms: 5'-nucleotidase, adenosine diphosphatase, adenosine pyrophosphatase, adenylpyrophophatase, ADPase, Apy, Apy 1, Apy 2, APY-1, APY1, APY10, APY2, APY2-type apyrase, APY4, APY5, APY6, APY7, APY8, APY9, Apyrase, ATP diphosphohydrolase, ATP diphosphohyrolase, ATP-diphosphatase, ATP-diphosphohydrolase, ATP-diphosphohydrolase 2, ATPase, ATPase 2, ATPDase, ATPDase1, ATPDase2, Ca2+-activated nucleoside diphosphatase, CApy, CD39, CD39 antigen, CD39-like ATP diphosphohydrolase, CD39L1, E-NTPDase, E-NTPDase 3, ecto-5'-nucleotidase, ecto-apyrase, ecto-ATP diphosphohydrolase, ecto-ATP-diphosphohydrolase, ecto-ATPase, ecto-ATPDase, ecto-NTPDase, Ecto-NTPDase1, ecto-nucleoside triphosphate diphosphohydrolase, ecto-nucleoside triphosphate-diphosphohydrolase, ecto-nucleoside-triphosphate-diphosphohydrolase, ectoapyrase, ectonucleoside triphosphate diphosphohydrolase, ENTPD2, ENTPD3 gene name, Golgi nucleoside diphosphatase, GS50, GS52, HB6, LALP1, Lpg1905, Lymphoid cell activation antigen, More, MP67, MpAPY2, NTPase, NTPDase, NTPDase 1, NTPDase 2, NTPDase 3, NTPDase 5, NTPDase 6, NTPDase 8, NTPDase1, NTPDase1/CD39, NTPDase2, NTPDase2/CD39L1, NTPDase3, NTPDase8, nucleoside triphosphatase, nucleoside triphosphate diphosphohydrolase, nucleoside triphosphate diphosphohydrolase 1, nucleoside triphosphate diphosphohydrolase 8, nucleoside triphosphate diphosphohydrolase-1, NDPDase 1, nucleoside triphosphate diphosphohydrolase-2, nucleoside triphosphate diphosphohydrolase-3, nucleoside triphosphate disphophohydrolase, nucleoside triphosphate-diphosphohydrolase, nucleotide triphosphate diphosphohydrolase, potato-specific apyrase, SCAN-1, soluble calcium-activated nucleotidase 1, XAPY
BRENDA pathways: degradation of aromatic, nitrogen containing compounds; non-pathway related; oxidative phosphorylation; purine metabolism
KEGG pathways: Aminobenzoate degradation; Biosynthesis of secondary metabolites; Microbial metabolism in diverse environments; Purine metabolism; Pyrimidine metabolism; Thiamine metabolism
MetaCyc pathways: ATP biosynthesis; UTP and CTP dephosphorylation I; UTP and CTP dephosphorylation II; adenosine nucleotides degradation II; pyrimidine deoxyribonucleotides biosynthesis from CTP; pyrimidine deoxyribonucleotides de novo biosynthesis I; pyrimidine deoxyribonucleotides de novo biosynthesis III; pyrimidine deoxyribonucleotides de novo biosynthesis IV

Protein in Rattus norvegicus: rat [Beaudoin 1986, Heine 1999, De Oliveira 1997, Valenzuela 1996, Battastini 1995, Frassetto 1995, Frassetto 1993]; studied in [Demenis 2003, Heine 2001, Bruno 2002, Pierre Oses 2004, Boeck 2002, Nedeljkovic 2003, Henz 2006, Vlajkovic 2006, Nedeljkovic 2005, Barreto-Chaves 2006, Belcher 2006]; recombinant enzyme expressed in Xenopus laevis oocyte [Failer 2003]; Entpd2 (O35795), Entpd1 (P97687), Entpd8 (Q5DRK1) (Entpd2 (O35795): NTPDase2; Entpd1 (P97687): NTPDase1; Entpd8 (Q5DRK1): NTPDase8) [Fausther 2012]; Entpd1 (P97687) [Zebisch 2012, Beckenkamp 2019]; Entpd2 (O35795) [Zebisch 2014]; Entpd2 (O35795), Entpd1 (P97687), Entpd8 (Q5DRK1), Q80Z26 [Channar 2018]
Natural substrates and products in Rattus norvegicus: ATP + 2 H2O -> AMP + 2 phosphate [Beaudoin 1986, Heine 1999, De Oliveira 1997, Battastini 1995, Frassetto 1995, Frassetto 1993, Fausther 2012, Zebisch 2012, Channar 2018]; ADP + H2O -> AMP + phosphate [Heine 1999, De Oliveira 1997, Valenzuela 1996, Battastini 1995, Frassetto 1995, Frassetto 1993, Fausther 2012, Beckenkamp 2019]; ATP + 2 H2O -> AMP + 2 phosphate (salvage of purine nucleobases in primary urine) [Valenzuela 1996]; ATP + 2 H2O -> AMP + 2 phosphate (regulation of extracellular ATP-level) [Valenzuela 1996]; enzyme is involved in regulating ATP signaling associated primarily with auditory neurotransmission [Vlajkovic 2006]; ATP + H2O -> ADP + phosphate (ATP incubated with NTPDase2 is readily converted into ADP, but very poorly into AMP) [Fausther 2012]; ATP + H2O -> ADP + phosphate [Beckenkamp 2019]
Substrates and products in Rattus norvegicus: CDP + H2O -> CMP + phosphate [Beaudoin 1986, Valenzuela 1996, Frassetto 1993, Demenis 2003]; GDP + H2O -> GMP + phosphate [Beaudoin 1986, Heine 1999, Valenzuela 1996, Frassetto 1993, Demenis 2003, Zebisch 2012]; neglible hydrolysis of AMP [Beaudoin 1986, Heine 1999, De Oliveira 1997, Valenzuela 1996, Battastini 1995]; ADP + H2O -> AMP + phosphate (87% relative activity compared to ATP) [Heine 1999]; ATP + 2 H2O -> AMP + 2 phosphate (100% relative activity) [Heine 1999]; CDP + H2O -> CMP + phosphate (lowest relative activity with 61%) [Heine 1999]; CTP + 2 H2O -> CMP + 2 phosphate [Heine 1999, Valenzuela 1996, Frassetto 1993, Demenis 2003]; GTP + 2 H2O -> GMP + 2 phosphate [Heine 1999, Frassetto 1993, Demenis 2003, Zebisch 2012]; IDP + H2O -> IMP + phosphate [Heine 1999, Frassetto 1993, Demenis 2003, Zebisch 2012]; ITP + 2 H2O -> IMP + 2 phosphate [Heine 1999, Frassetto 1993, Demenis 2003, Zebisch 2012]; UDP + H2O -> UMP + phosphate [Heine 1999, Valenzuela 1996, Frassetto 1993, Demenis 2003, Zebisch 2012]; UTP + 2 H2O -> UMP + 2 phosphate [Heine 1999, Valenzuela 1996, Demenis 2003, Zebisch 2012]; ATP + 2 H2O -> AMP + 2 phosphate [Valenzuela 1996, Demenis 2003, Bruno 2002, Pierre Oses 2004, Boeck 2002, Henz 2006]; GTP + 2 H2O -> GMP + 2 phosphate (best substrate) [Valenzuela 1996]; TTP + 2 H2O -> TMP + 2 phosphate [Valenzuela 1996]; ADP + H2O -> AMP + phosphate (as CaADP- only) [Frassetto 1995]; ATP + 2 H2O -> AMP + 2 phosphate (as CaATP2- only) [Frassetto 1995]; UTP + 2 H2O -> UMP + 2 phosphate (best substrate) [Frassetto 1993]; ADP + H2O -> AMP + phosphate [Demenis 2003, Bruno 2002, Pierre Oses 2004, Boeck 2002, Henz 2006, Zebisch 2012]; ADP + H2O -> AMP + phosphate (ATP and ADP are hydrolyzed equivalently) [Heine 2001]; ATP + 2 H2O -> AMP + 2 phosphate (ATP and ADP are hydrolyzed equivalently) [Heine 2001]; both ATP and ADP hydrolysis occur at the same active site of enzyme [Pierre Oses 2004]; AMP + H2O -> adenosine + phosphate [Henz 2006]; ATP + 2 H2O -> AMP + 2 phosphate (sequential dephosphorylation of ATP to ADP and then AMP) [Fausther 2012]; adenosine 5'-[(alpha,beta)-methyleno] triphosphate + H2O -> ? [Zebisch 2012]; AMPCPP + H2O -> ? (low activity) [Zebisch 2012]; ATP + H2O -> ADP + phosphate [Zebisch 2012]; ITP + H2O -> IDP + phosphate [Zebisch 2012]; establishment of a kinetic isothermal titration calorimetry assay. Substrate recognition by NTPDase1, overview [Zebisch 2012]; no hydrolysis of AMPCP [Zebisch 2012]
Substrates and products in Rattus norvegicus: TDP + H2O -> TMP + phosphate [Zebisch 2012]; TTP + 2 H2O -> TMP + 2 phosphate (weak substrate) [Zebisch 2012]; UTP + H2O -> UDP + phosphate [Zebisch 2012]; production of inorganic phosphate is measured using the malachite green method [Beckenkamp 2019]
Metals and ions in Rattus norvegicus: Ca2+ (either Mg2+ or Ca2+ required for activity) [Heine 1999]; Mg2+ (either Mg2+ or Ca2+ required for activity) [Heine 1999, De Oliveira 1997]; Ca2+ [De Oliveira 1997, Battastini 1995]; Co2+ (lower activation than Ca2+, Mg2+, Mn2+) [De Oliveira 1997]; Mn2+ (lower activation than Ca2+ and Mg2+) [De Oliveira 1997]; Ca2+ (required for activity) [Frassetto 1995, Frassetto 1993]; Mg2+ [Frassetto 1993]; Ca2+ (or Mg2+, required, Km-value 0.377 mM) [Demenis 2003]; Mg2+ (or Ca2+, required, Km-value 0.595 mM) [Demenis 2003]; Ca2+ (activation) [Bruno 2002]; Ca2+ (required) [Fausther 2012, Beckenkamp 2019, Channar 2018]; Mg2+ (required) [Fausther 2012]; Cl- (the active-site clefts of NTPDase1 contain three chloride ions, one of which is bound to the second phosphate-binding loop, apyrase conserved region 4, ACR4) [Zebisch 2012]; complex structures with decavanadate and heptamolybdate show that both polyoxometallates bind electrostatically to a loop that is involved in binding of the nucleobase [Zebisch 2012]
Activators (+) in Rattus norvegicus: L-glutamate (activation of ATP hydrolysis, no activation of ADP hydrolysis) [Bruno 2002]; tri-iodothyronine (increase in enzyme activity and enzyme mRNA in isolated myocytes) [Barreto-Chaves 2006]
Inhibitors (-) in Rattus norvegicus: EDTA (1 mM) [Heine 1999]; Evans blue (complete inhibition at 0.1 mM) [Heine 1999]; EGTA [De Oliveira 1997]; HgCl [De Oliveira 1997]; no inhibition by lanthanum; no inhibition by levamisole; no inhibition by N-ethylmaleimide; no inhibition by oligomycin; no inhibition by orthovanadate; no inhibition by P1,P5-di(adenosine-5'-)pentanphospate [De Oliveira 1997]; NaN3 (above 10 mM) [De Oliveira 1997]; no inhibition by oligomycin; no inhibition by ouabain [Valenzuela 1996]; no inhibition by oligomycin; no inhibition by orthovanadate; no inhibition by ouabain [Battastini 1995]; NaN3 [Battastini 1995]; NEM [Battastini 1995]; ADP (hydrolysis of CaATP2- and CaADP- decreased by 50% at 0.48 mM free ADP) [Frassetto 1995]; ATP (hydrolysis of CaATP2- and CaADP- decreased by 50% at 0.3 mM free ATP) [Frassetto 1995]; no inhibition by lanthanum; no inhibition by NEM; no inhibition by oligomycin; no inhibition by orthovanadate; no inhibition by ouabain [Frassetto 1993]; NaN3 (above 5 mM) [Frassetto 1993]; not inhibitory: oligomycin, ouabain, bafilomycin A, theophylline, thapsigarin, ethacrynic acid, P1,P5-(adenosine-5)pentyphosphate, omeprazole [Demenis 2003]; Sodium azide [Demenis 2003]; suramin [Demenis 2003]; not inhibitory: ouabain, N-ethylmaleimide, lanthanum, oligomycin, levamisole, cAMP [Pierre Oses 2004]; orthovanadate (0.1 mM, 45% inhibition of ATPase activity) [Pierre Oses 2004]; Sodium azide (not inhibitory at 1 mM, 25% inhibition of ATPase activity at 20 mM) [Pierre Oses 2004]; suramin (0.25 mM, 19% inhibition of ATPase activity) [Pierre Oses 2004]; ammonium heptamolybdate (AHM, (NH4)6[Mo7O24]) [Zebisch 2012]; AMP [Zebisch 2012]; inhibition mechanism of polyoxometallates, overview [Zebisch 2012]; polytungstate salt POM-1 (Na6[H2W12O40]) [Zebisch 2012]; Sodium vanadate (Na3VO4) [Zebisch 2012]; UMP [Zebisch 2012]; (3,5-dimethyl-1H-pyrazol-1-yl) (m-tolyl)methanone [Channar 2018]; (3,5-dimethyl-1H-pyrazol-1-yl) (naphthalen-2-yl)methanone [Channar 2018]; (3,5-dimethyl-1H-pyrazol-1-yl) (o-tolyl)methanone [Channar 2018]; (3,5-dimethyl-1H-pyrazol-1-yl) (pyridin-4-yl)methanone [Channar 2018]; (4-aminophenyl) (3,5-dimethyl-1H-pyrazol-1-yl)methanone [Channar 2018]; (4-aminophenyl) (3,5-dimethyl-4-(p-tolyloxy)-1H-pyrazol-1-yl)methanone [Channar 2018]; (4-aminophenyl) (4-chloro-3,5-dimethyl-1H-pyrazol-1-yl)methanone [Channar 2018]; (4-chloro-3,5-dimethyl-1H-pyrazol-1-yl) (4-chlorophenyl)methanone [Channar 2018]; (4-chloro-3,5-dimethyl-1H-pyrazol-1-yl) (m-tolyl)methanone [Channar 2018]
Inhibitors (-) in Rattus norvegicus: (4-chloro-3,5-dimethyl-1H-pyrazol-1-yl) (naphthalen-2-yl)methanone [Channar 2018]; (4-chloro-3,5-dimethyl-1H-pyrazol-1-yl) (o-tolyl)methanone [Channar 2018]; (4-chloro-3,5-dimethyl-1H-pyrazol-1-yl) (p-tolyl)methanone [Channar 2018]; (4-chloro-3,5-dimethyl-1H-pyrazol-1-yl) (pyridin-4-yl)methanone [Channar 2018]; (4-chlorophenyl) (3,5-dimethyl-1H-pyrazol-1-yl)methanone [Channar 2018]; (4-chlorophenyl) (3,5-dimethyl-4-(p-tolyloxy)-1H-pyrazol-1-yl)methanone [Channar 2018]; (E)-1-(4-chloro-3,5-dimethyl-1H-pyrazol-1-yl)-3-phenylprop-2-en-1-one [Channar 2018]; (R)-1-(4-chloro-3,5-dimethyl-1H-pyrazol-1-yl)-2-(4-isobutylphenyl)propan-1-one [Channar 2018]; 1-(4-aminobenzoyl)-5-methyl-1H-pyrazol-3(2H)-one [Channar 2018]; 1-amino-4-[(naphthalen-1-yl)amino]-9,10-dioxo-9,10-dihydroanthracene-2-sulfonic acid [Channar 2018]; 3,5-dimethyl-4-(naphthalen-2-yloxy)-1H-pyrazole [Channar 2018]; 3-methyl-2-(4-methylbenzoyl)-1,2-dihydropyrazol-5-one [Channar 2018]; synthesis of aryl pyrazole derivatives using 1,3-dicarbonyl motifs. Synthesis of (3,5-dimethyl-1H-pyrazol-1-yl) (phenyl)methanones and (4-chloro-3,5-dimethyl-1H-pyrazol-1-yl) (phenyl)methanones by grinding equimolar concentrations of pentane-2,4-dione and 3-chloropentane-2,4-dione with different arylhydrazides, respectively. The compounds can be regarded as 1H-pyrazol-1-yl-one analogues and represent drug like molecules. Structure-activity relationships, FT-IR, 1H NMR, 13C NMR and mass spectroscopic structure analysis, overview. Effects of these synthesized compounds on different isozymes of nucleoside triphosphate diphosphohydrolases, NTPDases; synthesis of aryl pyrazole derivatives using 1,3-dicarbonyl motifs. Synthesis of (3,5-dimethyl-1H-pyrazol-1-yl) (phenyl)methanones and (4-chloro-3,5-dimethyl-1H-pyrazol-1-yl) (phenyl)methanones by grinding equimolar concentrations of pentane-2,4-dione and 3-chloropentane-2,4-dione with different arylhydrazides, respectively. The compounds can be regarded as 1H-pyrazol-1-yl-one analogues and represent drug like molecules. Structure-activity relationships, FT-IR, 1H NMR, 13C NMR and mass spectroscopic structure analysis, overview. Effects of these synthesized compounds on different isozymes of nucleoside triphosphate diphosphohydrolases, NTPDases; synthesis of aryl pyrazole derivatives using 1,3-dicarbonyl motifs. Synthesis of (3,5-dimethyl-1H-pyrazol-1-yl) (phenyl)methanones and (4-chloro-3,5-dimethyl-1H-pyrazol-1-yl) (phenyl)methanones by grinding equimolar concentrations of pentane-2,4-dione and 3-chloropentane-2,4-dione with different arylhydrazides, respectively. The compounds can be regarded as 1H-pyrazol-1-yl-one analogues and represent drug like molecules. Structure-activity relationships, FT-IR, 1H NMR, 13C NMR and mass spectroscopic structure analysis, overview. Effects of these synthesized compounds on different isozymes of nucleoside triphosphate diphosphohydrolases, NTPDases; synthesis of aryl pyrazole derivatives using 1,3-dicarbonyl motifs. Synthesis of (3,5-dimethyl-1H-pyrazol-1-yl) (phenyl)methanones and (4-chloro-3,5-dimethyl-1H-pyrazol-1-yl) (phenyl)methanones by grinding equimolar concentrations of pentane-2,4-dione and 3-chloropentane-2,4-dione with different arylhydrazides, respectively. The compounds can be regarded as 1H-pyrazol-1-yl-one analogues and represent drug like molecules. Structure-activity relationships, FT-IR, 1H NMR, 13C NMR and mass spectroscopic structure analysis, overview. Effects of these synthesized compounds on different isozymes of nucleoside triphosphate diphosphohydrolases, NTPDases [Channar 2018]
Ki in Rattus norvegicus: 0.00859 mM for ammonium heptamolybdate (recombinant wild-type enzyme, pH 7.4, 25°C) [Zebisch 2012]; 0.0268 mM for AMP (recombinant wild-type enzyme, pH 7.4, 25°C) [Zebisch 2012]; 0.0268 mM for AMP (at pH 7.4 and 25°C) [Zebisch 2012]; 0.3345 mM for UMP (recombinant wild-type enzyme, pH 7.4, 25°C) [Zebisch 2012]; 0.3345 mM for UMP (at pH 7.4 and 25°C) [Zebisch 2012]
KM in Rattus norvegicus: 0.062 mM for ATP [De Oliveira 1997]; 0.024 mM for ATP (CaATP2-) [Frassetto 1995, Frassetto 1993]; 0.025 mM for ATP (free ATP) [Frassetto 1995]; 0.031 mM for ADP (CaADP-) [Frassetto 1995, Frassetto 1993]; 0.042 mM for ADP (free ADP) [Frassetto 1995]; 0.083 mM for ATP (pH 7.5, 37°C, presence of Mg2+) [Demenis 2003]; 0.085 mM for ATP (pH 7.5, 37°C, presence of Ca2+) [Demenis 2003]; 0.148 mM for CTP (pH 7.5, 37°C, presence of Mg2+) [Demenis 2003]; 0.15 mM for ADP (pH 7.5, 37°C, presence of Mg2+) [Demenis 2003]; 0.164 mM for GTP (pH 7.5, 37°C, presence of Mg2+) [Demenis 2003]; 0.196 mM for ADP (pH 7.5, 37°C, presence of Ca2+) [Demenis 2003]; 0.207 mM for UTP (pH 7.5, 37°C, presence of Mg2+) [Demenis 2003]; 0.259 mM for ITP (pH 7.5, 37°C, presence of Mg2+) [Demenis 2003]; 0.357 mM for GDP (pH 7.5, 37°C, presence of Mg2+) [Demenis 2003]; 0.555 mM for UDP (pH 7.5, 37°C, presence of Mg2+) [Demenis 2003]; 0.622 mM for IDP (pH 7.5, 37°C, presence of Mg2+) [Demenis 2003]; 0.777 mM for CDP (pH 7.5, 37°C, presence of Mg2+) [Demenis 2003]; 0.141 mM for ATP (pH 7.4, 37°C, presence of Ca2+) [Bruno 2002]; 0.167 mM for ADP (pH 7.4, 37°C, presence of Ca2+) [Bruno 2002]; 0.222 mM for ADP (pH 7.4, 37°C) [Boeck 2002]; 0.234 mM for ATP (pH 7.4, 37°C) [Boeck 2002]; 0.117 mM for AMP (pH 7.4, 37°C) [Henz 2006]; 0.163 mM for ADP (pH 7.4, 37°C) [Henz 2006]; 0.224 mM for ATP (pH 7.4, 37°C) [Henz 2006]; kinetics, overview [Zebisch 2012]; 0.0025 mM for ADP (recombinant mutant EDC K257M, pH 7.4, 25°C) [Zebisch 2012]; 0.0025 mM for ADP (recombinant mutant EDC Y314F, pH 7.4, 25°C) [Zebisch 2012]; 0.0047 mM for ADP (recombinant wild-type enzyme, pH 7.4, 25°C) [Zebisch 2012]; 0.0051 mM for ADP (recombinant mutant EDC Y409F, pH 7.4, 25°C) [Zebisch 2012]; 0.0059 mM for ADP (recombinant mutant EDC DELTA MIL, pH 7.4, 25°C) [Zebisch 2012]; 0.009 mM for GTP (recombinant wild-type enzyme, pH 7.4, 25°C) [Zebisch 2012]; 0.01 mM for UTP (recombinant wild-type enzyme, pH 7.4, 25°C) [Zebisch 2012]; 0.0105 mM for IDP (recombinant wild-type enzyme, pH 7.4, 25°C) [Zebisch 2012]; 0.0108 mM for ITP (recombinant wild-type enzyme, pH 7.4, 25°C) [Zebisch 2012]; 0.0113 mM for UDP (recombinant wild-type enzyme, pH 7.4, 25°C) [Zebisch 2012]; 0.0114 mM for GDP (recombinant wild-type enzyme, pH 7.4, 25°C) [Zebisch 2012]; 0.0129 mM for UTP (recombinant mutant EDC DELTA MIL, pH 7.4, 25°C) [Zebisch 2012]; 0.0131 mM for GDP (in presence of 0.1 mM UMP, recombinant wild-type enzyme, pH 7.4, 25°C) [Zebisch 2012]
KM in Rattus norvegicus: 0.0175 mM for UDP (recombinant mutant EDC DELTA MIL, pH 7.4, 25°C) [Zebisch 2012]; 0.0488 mM for GDP (in presence of 0.1 mM AMP, recombinant wild-type enzyme, pH 7.4, 25°C) [Zebisch 2012]; 0.149 mM for GDP (in presence of 0.1 mM AHM, recombinant wild-type enzyme, pH 7.4, 25°C) [Zebisch 2012]; 0.1712 mM for AMPCPP (recombinant wild-type enzyme, pH 7.4, 25°C) [Zebisch 2012]; 0.7495 mM for TDP (recombinant wild-type enzyme, pH 7.4, 25°C) [Zebisch 2012]
kcat in Rattus norvegicus: 31.1 s-1 for ADP (recombinant mutant EDC Y409F, pH 7.4, 25°C) [Zebisch 2012]; 40.5 s-1 for AMPCPP (recombinant wild-type enzyme, pH 7.4, 25°C) [Zebisch 2012]; 50.4 s-1 for ADP (recombinant mutant EDC K257M, pH 7.4, 25°C) [Zebisch 2012]; 77.3 s-1 for ADP (recombinant wild-type enzyme, pH 7.4, 25°C) [Zebisch 2012]; 79.9 s-1 for IDP (recombinant wild-type enzyme, pH 7.4, 25°C) [Zebisch 2012]; 80.2 s-1 for TDP (recombinant wild-type enzyme, pH 7.4, 25°C) [Zebisch 2012]; 80.9 s-1 for UDP (recombinant wild-type enzyme, pH 7.4, 25°C) [Zebisch 2012]; 80.9 s-1 for GTP (recombinant wild-type enzyme, pH 7.4, 25°C) [Zebisch 2012]; 82.6 s-1 for GDP (in presence of 0.1 mM AMP, recombinant wild-type enzyme, pH 7.4, 25°C) [Zebisch 2012]; 83.2 s-1 for GDP (recombinant wild-type enzyme, pH 7.4, 25°C) [Zebisch 2012]; 83.2 s-1 for GDP (in presence of 0.1 mM UMP, recombinant wild-type enzyme, pH 7.4, 25°C) [Zebisch 2012]; 86.1 s-1 for ADP (recombinant mutant EDC Y314F, pH 7.4, 25°C) [Zebisch 2012]; 86.9 s-1 for ADP (recombinant mutant EDC DELTA MIL, pH 7.4, 25°C) [Zebisch 2012]; 93 s-1 for UDP (recombinant mutant EDC DELTA MIL, pH 7.4, 25°C) [Zebisch 2012]; 103.4 s-1 for UTP (recombinant wild-type enzyme, pH 7.4, 25°C) [Zebisch 2012]; 103.7 s-1 for GDP (in presence of 0.1 mM AHM, recombinant wild-type enzyme, pH 7.4, 25°C) [Zebisch 2012]; 105.3 s-1 for ITP (recombinant wild-type enzyme, pH 7.4, 25°C) [Zebisch 2012]; 121.2 s-1 for UTP (recombinant mutant EDC DELTA MIL, pH 7.4, 25°C) [Zebisch 2012]
kcat/KM in Rattus norvegicus: 110 mM-1 s-1 for TDP (recombinant wild-type enzyme, pH 7.4, 25°C) [Zebisch 2012]; 230 mM-1 s-1 for AMPCPP (recombinant wild-type enzyme, pH 7.4, 25°C) [Zebisch 2012]; 700 mM-1 s-1 for GDP (in presence of 0.1 mM AHM, recombinant wild-type enzyme, pH 7.4, 25°C) [Zebisch 2012]; 1700 mM-1 s-1 for GDP (in presence of 0.1 mM AMP, recombinant wild-type enzyme, pH 7.4, 25°C) [Zebisch 2012]; 5300 mM-1 s-1 for UDP (recombinant mutant EDC DELTA MIL, pH 7.4, 25°C) [Zebisch 2012]; 6100 mM-1 s-1 for ADP (recombinant mutant EDC Y409F, pH 7.4, 25°C) [Zebisch 2012]; 6400 mM-1 s-1 for GDP (in presence of 0.1 mM UMP, recombinant wild-type enzyme, pH 7.4, 25°C) [Zebisch 2012]; 7200 mM-1 s-1 for UDP (recombinant wild-type enzyme, pH 7.4, 25°C) [Zebisch 2012]; 7300 mM-1 s-1 for GDP (recombinant wild-type enzyme, pH 7.4, 25°C) [Zebisch 2012]; 7600 mM-1 s-1 for IDP (recombinant wild-type enzyme, pH 7.4, 25°C) [Zebisch 2012]; 9000 mM-1 s-1 for GTP (recombinant wild-type enzyme, pH 7.4, 25°C) [Zebisch 2012]; 9400 mM-1 s-1 for UTP (recombinant mutant EDC DELTA MIL, pH 7.4, 25°C) [Zebisch 2012]; 9800 mM-1 s-1 for ITP (recombinant wild-type enzyme, pH 7.4, 25°C) [Zebisch 2012]; 10300 mM-1 s-1 for UTP (recombinant wild-type enzyme, pH 7.4, 25°C) [Zebisch 2012]; 14700 mM-1 s-1 for ADP (recombinant mutant EDC DELTA MIL, pH 7.4, 25°C) [Zebisch 2012]; 16400 mM-1 s-1 for ADP (recombinant wild-type enzyme, pH 7.4, 25°C) [Zebisch 2012]; 20200 mM-1 s-1 for ADP (recombinant mutant EDC K257M, pH 7.4, 25°C) [Zebisch 2012]; 26900 mM-1 s-1 for ADP (recombinant mutant EDC Y314F, pH 7.4, 25°C) [Zebisch 2012]
Specific activity in Rattus norvegicus: 0.27 µmol/min/mg (ADP, 1.5 mM Ca2+, sarcolemmal fraction) [De Oliveira 1997]; 1.2 µmol/min/mg (ATP, 1.5 mM Ca2+, sarcolemmal fraction) [De Oliveira 1997]; 0.854 µmol/min/mg (partially purified enzyme) [Battastini 1995]; 0.004 µmol/min/mg (ADP, presence of Ca2+) [Frassetto 1995, Frassetto 1993]; 0.007 µmol/min/mg (ATP, presence of Ca2+) [Frassetto 1995, Frassetto 1993]; 0.175 µmol/min/mg (substrate AMP, pH 7.4, 37°C) [Henz 2006]; 0.941 µmol/min/mg (substrate ADP, pH 7.4, 37°C) [Henz 2006]; 2.275 µmol/min/mg (substrate ATP, pH 7.4, 37°C) [Henz 2006]
Function in Rattus norvegicus: metabolism (plasma membrane-bound NTPDases, namely NTPDase1/CD39, NTPDase2/CD39L1, and NTPDase8, represent the major liver ectonucleotidase activities) [Fausther 2012]; evolution (the enzyme is a member of the eukaryotic NTPDase family) [Zebisch 2012]; influence of transmembrane helix dynamics on activity is achieved by coupling to a domain motion. Active site structure of NTPDase1, overview, closure movement in NTPDases [Zebisch 2012]; physiological function (nucleoside triphosphate diphosphohydrolases are a physiologically important class of membrane-bound ectonucleotidases responsible for the regulation of extracellular levels of nucleotides) [Zebisch 2012]; physiological function (the enzyme blocks platelet aggregation and supports blood flow) [Zebisch 2012]
Localisation in Rattus norvegicus: vesicular fraction (associated to microvesicles) [Beaudoin 1986]; membrane (ectonucleotidase/ectoenzyme) [Heine 1999, Valenzuela 1996, Frassetto 1993]; membrane (membrane-bound) [De Oliveira 1997]; membrane (synaptic plasma membrane) [Battastini 1995, Nedeljkovic 2003]; membrane [Demenis 2003]; extracellular [Pierre Oses 2004, Zebisch 2012]; plasma membrane [Fausther 2012]
Source tissue in Rattus norvegicus: pancreatic juice [Beaudoin 1986]; heart (ventricle, sarcolemma) [De Oliveira 1997]; kidney [Valenzuela 1996]; brain [Battastini 1995]; blood platelet [Frassetto 1995, Frassetto 1993]; osseous plate (alkaline phosphatase depleted) [Demenis 2003]; hippocampus [Bruno 2002]; serum [Pierre Oses 2004]; hippocampus (cultured neurons, soma of pyramidal and bipolar neurons) [Boeck 2002]; caudate nucleus (substantial portion of ATP-hydrolyzing activity depends on enzyme, enzyme is coexpressed with ecto-ATPase) [Nedeljkovic 2003]; hippocampus (substantial portion of ATP-hydrolyzing activity depends on enzyme, enzyme is coexpressed with ecto-ATPase) [Nedeljkovic 2003]; salivary gland (cell culture from submandibular salivary gland) [Henz 2006]; cochlea (marked enzyme immunoreactivity in primary afferent neurones of the spiral ganglion and synaptic regions of the inner and outer hair cells) [Vlajkovic 2006]; cerebral cortex (increase in enzymic activity from birth to day 30, decrease afterwards, highest enzymic activity at day 30, highest affinity for enzyme at day 365, relative abundance of enzyme is highest at day 15 of ontogeny) [Nedeljkovic 2005]; myocyte (ventricular neonatal myocyte) [Barreto-Chaves 2006]; brain (immunoreactive enzyme detected exclusively in neurons, primarily in axon-like structures and presynaptic elements. No enzyme in noradrenaline cells or terminals. Enzyme immunopositive cells mostly also express hypocretin-1/orexin-A) [Belcher 2006]; bile canaliculus [Fausther 2012]; fibroblast [Fausther 2012]; fibroblast (portal fibroblasts) [Fausther 2012]; hepatocyte (restricted to the canalicular membrane domain of hepatocytes) [Fausther 2012]; liver (expression of isozymes NTPDase1, -2, and -8 in distinct liver compartments in normal and fibrotic rat liver) [Fausther 2012]; enzyme tissue localization by in situ immunohistochemistry, overview [Fausther 2012]; smooth muscle cell [Fausther 2012]; vascular endothelial cell [Fausther 2012]; vascular system (cells in the vascular external layer) [Fausther 2012]; vascular system (CD39 and NTPDase1 are the dominant NTPDases) [Zebisch 2012]
Post-translational modification in Rattus norvegicus: glycoprotein (treatment with endoH or PNGase F results in a protein of 56000 Da) [Failer 2003]
Variants in Rattus norvegicus: construction of chimeric proteins from enzyme and ectoATPase. ectoATPase prefers ATP as substrate over ADP and releases mainly ADP. Chimeras contain N-terminal sequences of enzyme of increasing length fused to ectoATPase and vice versa. Protein structure rather than conserved regions may be of major relevance for determining differences in the catalytic properties [Heine 2001]; K257M (site-directed mutagenesis) [Zebisch 2012]; replacement of the extracellular domain of Rattus norvegicus NTPDase1, i.e. amino acid sequence 190TQEQSWLNFISDSQKQA206, with the shorter hydrophilic loop found in Homo sapiens NTPDase6, 240KTPGGS245. This NTPDase1 ECD DELTAMIL mutant variant is a soluble NTPDase1 that lacks a putative membrane interaction loop identified between the two lobes of the catalytic domain [Zebisch 2012]; Y409F (site-directed mutagenesis) [Zebisch 2012]; Y413F (site-directed mutagenesis) [Zebisch 2012]; E174A (site-directed mutagenesis, inactive mutant) [Beckenkamp 2019]; efficient PiggyBac-mediated transposition of the recombinant soluble enzymes, method overview. Transfected cells secrete an enzymatically active wild-type soluble NTPDase1/CD39 [Beckenkamp 2019]
Subunits in Rattus norvegicus: dimer (2 * 70000-80000, SDS-PAGE) [Failer 2003]; detection of bands of 95000, 80000, 60000 Da by antibody [Boeck 2002]
Molecular weight in Rattus norvegicus: 70000-80000 Da (SDS-PAGE, immunoblotting) [Heine 1999]; 67000 Da (SDS-PAGE) [Valenzuela 1996]; 60000-70000 Da (immunoblotting) [Battastini 1995]; 140000 Da (crosslinking experiments with glutaraldehyde plus SDS-PAGE, or blue native PAGE) [Failer 2003]
pH optimum in Rattus norvegicus: 7.5-8 [De Oliveira 1997, Frassetto 1993]; 8 [Battastini 1995]; 7.4 (assay at) [Fausther 2012, Zebisch 2012, Beckenkamp 2019, Channar 2018]
Temperature optimum in Rattus norvegicus: 37 °C (assay at) [De Oliveira 1997, Battastini 1995, Frassetto 1993, Fausther 2012, Beckenkamp 2019, Channar 2018]; 25 °C (assay at) [Zebisch 2012]
Stability in Rattus norvegicus: the detergents Triton X-100, deoxycholate, CHAPS, Nonidet, N-octoglucoside, C12E8 inactivate the enzyme, digitonin is not harmful [Battastini 1995]
Crystal structure in Rattus norvegicus: NTPDase1 that lacks the two transmembrane helices and an additional putative membrane interaction loop, hanging drop vapor diffusion method, using 0.1 M sodium acetate (pH 4.5), 3.6 M sodium chloride [Zebisch 2012]; purified recombinant wild-type enzyme, free or in complex with decavanadate or heptamolybdate, X-ray diffraction structure determination and analysis at 1.7-2.5 A resolution, modeling [Zebisch 2012]; mutant D153E/Q277E/Q426S/DELTAS462 [Zebisch 2014]
Cloning in Rattus norvegicus: expression in cells of chinese hamster ovaries [Heine 1999]; expressed in Escherichia coli [Zebisch 2012]; recombinant expression of the mutant NTPDase1 ECD DELTAMIL in Escherichia coli in soluble form and refolding to the active state [Zebisch 2012]; gene Entpdase1, the sequence is constructed comprising the rat coding sequence from Thr38 to Thr476, which removes the nucleotides coding for the hydrophobic regions at the N- and C-terminals, and fused to a sequence coding for the rat IL-2-derived leader sequence that allows the enzyme to be secreted. Donor constructs are driven by EF1A promoter. Stable recombinant expression of wild-type and mutant enzymes in C6 glioma cells by the non-viral transfection with transposon PiggyBac-based method, real-time PCR expression analysis, transfected cells secrete an enzymatically active wild-type soluble NTPDase1/CD39 [Beckenkamp 2019]; gene Entpd1, recombinant expression in COS-7 cells [Channar 2018]; gene Entpd2, recombinant expression in COS-7 cells [Channar 2018]; gene Entpd3, recombinant expression in COS-7 cells [Channar 2018]; gene Entpd8, recombinant expression in COS-7 cells [Channar 2018]
Purification in Rattus norvegicus: partially [Valenzuela 1996, Battastini 1995]
Names used in Rattus norvegicus: ATPase [Fausther 2012]; CD39 [Fausther 2012, Zebisch 2012]; CD39L1 [Fausther 2012]; NTPDase1 [Fausther 2012, Zebisch 2012]; NTPDase1/CD39 [Fausther 2012]; NTPDase2 [Fausther 2012, Zebisch 2014]; NTPDase2/CD39L1 [Fausther 2012]; NTPDase8 [Fausther 2012]; nucleoside triphosphate diphosphohydrolase [Fausther 2012, Channar 2018]; NTPDase 1 [Zebisch 2012, Channar 2018]; nucleoside triphosphate diphosphohydrolase 1 [Zebisch 2012]; ENTPD1 [Beckenkamp 2019, Channar 2018]; SolCD39/NTPDase1 [Beckenkamp 2019]; soluble CD39 [Beckenkamp 2019]; ectonucleoside triphosphate diphosphohydrolase 3 (UniProt) [Channar 2018]; ENTPD2 [Channar 2018]; ENTPD3 [Channar 2018]; Entpd8 [Channar 2018]; esctonucleoside triphosphate diphosphohydrolase 1 (UniProt) [Channar 2018]; esctonucleoside triphosphate diphosphohydrolase 2 (UniProt) [Channar 2018]; esctonucleoside triphosphate diphosphohydrolase 8 (UniProt) [Channar 2018]; NTPDase [Channar 2018]; NTPDase 2 [Channar 2018]; NTPDase 3 [Channar 2018]; NTPDase 8 [Channar 2018]; r-NTPDase 1 [Channar 2018]; r-NTPDase 2 [Channar 2018]; r-NTPDase 3 [Channar 2018]; r-NTPDase 8 [Channar 2018]

References:
[Beaudoin 1986] Beaudoin, A.R.; Vachereau, A.; Grondin, G.; St-Jean, P.; Rosenberg, M.D.; Strobel, R. Microvesicular secretion, a mode of cell secretion associated with the presence of an ATP-diphosphohydrolase (1986), FEBS Lett., 203, 1-2.
[Heine 1999] Heine, P.; Braun, N.; Heilbronn, A.; Zimmermann, H. Functional characterization of rat ecto-ATPase and ecto-ATP diphosphohydrolase after heterologous expression in CHO cells (1999), Eur. J. Biochem., 262, 102-107.
[De Oliveira 1997] De Oliveira, M.E.; Battastini, O.A.M.; Meirelles, M.N.; Moreira, M.C.; Dias, R.D.; Sarkis, J.J. Characterization and localisation of an ATP diphosphohydrolase activity (EC 3.6.1.5) in sarcolemmal membrane from rat heart (1997), Mol. Cell. Biochem., 170, 115-123.
[Valenzuela 1996] Valenzuela, M.A; Ketttlun, A.M.; Sandoval, S.; Garcia, L.; Mancilla, M.; Neckelmann, G.; Chayet, L.; Alvarez, A.; Cuevas, F.; Collados, L.; Espinosa, V.; Traverso-Cori, A.; Bravo, I.; Acevedo, C.G.; Aranda, E. Comparison of the biochemical properties, regulation and function of ATP diphosphohydrolase from human placenta and rat kidney (1996), Braz. J. Med. Biol. Res., 29, 589-597.
[Battastini 1995] Battastini, A.M.O.; Oliveira, E.M.; Moreira, C.M.; Bonan, C.D; Sarkis, J.J; Dias, R.D. Solubilization and characterization of an ATP diphosphohydrolase (EC 3.6.1.5) from rat brain synaptic plasma membranes (1995), Biochem. Mol. Biol. Int., 37, 209-219.
[Frassetto 1995] Frassetto, S.S.; Dias, R.D.; Sarkis, J.J. Inhibition and kinetic alterations by excess free ATP and ADP of the ATP disphosphohydrolase activity (EC 3.6.1.5) from rat blood platelets (1995), Biochem. Mol. Biol. Int., 35, 499-506.
[Frassetto 1993] Frassetto, S.S.; Dias, R.D.; Sarkis, J.J. Characterization of an ATP diphosphohydrolase activity (apyrase EC 3.6.1.5) in rat blood platelets (1993), Mol. Cell. Biochem., 129, 47-55.
[Demenis 2003] Demenis, M.A.; Furriel, R.P.M.; Leone, F.A. Characterization of an ectonucleoside triphosphate diphosphohydrolase 1 activity in alkaline phosphatase-depleted rat osseous plate membranes: possible functional involvement in the calcification process (2003), Biochim. Biophys. Acta, 1646, 216-225.
[Heine 2001] Heine, P.; Braun, N.; Sevigny, J.; Robson, S.C.; Servos, J.; Zimmermann, H. The C-terminal cysteine-rich region dictates specific catalytic properties in chimeras of the ectonucleotidases NTPDase1 and NTPDase2 (2001), Eur. J. Biochem., 268, 364-373.
[Failer 2003] Failer, B.U.; Aschrafi, A.; Schmalzing, G.; Zimmermann, H. Determination of native oligomeric state and substrate specificity of rat NTPDase1 and NTPDase2 after heterologous expression in Xenopus oocytes (2003), Eur. J. Biochem., 270, 1802-1809.
[Bruno 2002] Bruno, A.N.; Bonan, C.D.; Wofchuk, S.T.; Sarkis, J.J.; Battastini, A.M. ATP diphosphohydrolase (NTPDase 1) in rat hippocampal slices and effect of glutamate on the enzyme activity in different phases of development (2002), Life Sci., 71, 215-225.
[Pierre Oses 2004] Pierre Oses, J.; Cardoso, C.M.; Albuquerque Germano, R.; Barreto Kirst, I.; Rucker, B.; Ribas Furstenau, C.; Wink, M.R.; Bonan, C.D.; Oliveira Battastini, A.M.; Freitas Sarkis, J.J. Soluble NTPDase: An additional system of nucleotide hydrolysis in rat blood serum (2004), Life Sci., 74, 3275-3284.
[Boeck 2002] Boeck, C.R.; Sarkis, J.J.; Vendite, D. Kinetic characterization and immunodetection of ecto-ATP diphosphohydrolase (EC 3.6.1.5) in cultured hippocampal neurons (2002), Neurochem. Int., 40, 449-453.
[Nedeljkovic 2003] Nedeljkovic, N.; Banjac, A.; Horvat, A.; Stojiljkovic, M.; Nikezic, G. Ecto-ATPase and ecto-ATP-diphosphohydrolase are co-localized in rat hippocampal and caudate nucleus synaptic plasma membranes (2003), Physiol. Res., 52, 797-804.
[Henz 2006] Henz, S.L.; Ribeiro, C.G.; Rosa, A.; Chiarelli, R.A.; Casali, E.A.; Sarkis, J.J. Kinetic characterization of ATP diphosphohydrolase and 5'-nucleotidase activities in cells cultured from submandibular salivary glands of rats (2006), Cell Biol. Int., 30, 214-220.
[Vlajkovic 2006] Vlajkovic, S.M.; Vinayagamoorthy, A.; Thorne, P.R.; Robson, S.C.; Wang, C.J.; Housley, G.D. Noise-induced up-regulation of NTPDase3 expression in the rat cochlea: Implications for auditory transmission and cochlear protection (2006), Brain Res., 1104, 55-63.
[Nedeljkovic 2005] Nedeljkovic, N.; Banjac, A.; Horvat, A.; Stojiljkovic, M.; Nikezic, G. Developmental profile of NTPDase activity in synaptic plasma membranes isolated from rat cerebral cortex (2005), Int. J. Dev. Neurosci., 23, 45-51.
[Barreto-Chaves 2006] Barreto-Chaves, M.L.; Carneiro-Ramos, M.S.; Cotomacci, G.; Junior, M.B.; Sarkis, J.J. E-NTPDase 3 (ATP diphosphohydrolase) from cardiomyocytes, activity and expression are modulated by thyroid hormone (2006), Mol. Cell. Endocrinol., 251, 49-55.
[Belcher 2006] Belcher, S.M.; Zsarnovszky, A.; Crawford, P.A.; Hemani, H.; Spurling, L.; Kirley, T.L. Immunolocalization of ecto-nucleoside triphosphate diphosphohydrolase 3 in rat brain: Implications for modulation of multiple homeostatic systems including feeding and sleep-wake behaviors (2006), Neuroscience, 137, 1331-1346.
[Fausther 2012] Fausther, M.; Lecka, J.; Soliman, E.; Kauffenstein, G.; Pelletier, J.; Sheung, N.; Dranoff, J.; Sevigny, J. Coexpression of ecto-5'-nucleotidase/CD73 with specific NTPDases differentially regulates adenosine formation in the rat liver (2012), Am. J. Physiol. Gastrointest. Liver Physiol., 302, 447-459.
[Zebisch 2012] Zebisch, M.; Krauss, M.; Schaefer, P.; Straeter, N. Crystallographic evidence for a domain motion in rat nucleoside triphosphate diphosphohydrolase (NTPDase) 1 (2012), J. Mol. Biol., 415, 288-306.
[Zebisch 2014] Zebisch, M.; Baqi, Y.; Schaefer, P.; Mueller, C.E.; Straeter, N. Crystal structure of NTPDase2 in complex with the sulfoanthraquinone inhibitor PSB-071 (2014), J. Struct. Biol., 185, 336-341.
[Beckenkamp 2019] Beckenkamp, L.R.; Iser, I.C.; Onzi, G.R.; Fontoura, D.M.S.D.; Bertoni, A.P.S.; Sevigny, J.; Lenz, G.; Wink, M.R. Characterization of soluble CD39 (SolCD39/NTPDase1) from PiggyBac nonviral system as a tool to control the nucleotides level (2019), Biochem. J., 476, 1637-1651 .
[Channar 2018] Channar, P.A.; Afzal, S.; Ejaz, S.A.; Saeed, A.; Larik, F.A.; Mahesar, P.A.; Lecka, J.; Sevigny, J.; Erben, M.F.; Iqbal, J. Exploration of carboxy pyrazole derivatives synthesis, alkaline phosphatase, nucleotide pyrophosphatase/phosphodiesterase and nucleoside triphosphate diphosphohydrolase inhibition studies with potential anticancer profile (2018), Eur. J. Med. Chem., 156, 461-478 .